Endosomal and cytosolic DNA sensors and their related signaling pathways
Molecular and Structural Basis of DNA Sensors in Antiviral Innate Immunity. Ayesha Zahid, et al. Front Immunol. 2020;11:613039. PMC7734173, F1

Endosomal and cytosolic DNA sensors and their related signaling pathways. Endosomal DNA sensor TLR9 recognizes the CpG DNA of viral origin and recruits MyD88 leading to activated IRF7 and NF-κB, which mediate induction of type I interferons (IFNs) and inflammatory cytokines. RNA pol III transcribes AT-rich double-stranded DNA (dsDNA) into 5’-triphosphate double-stranded RNA (5’-ppp-dsRNA), leading to the activation of the RIG-I-MAVS signaling pathway. Viral or bacterial DNA can also be detected by cGAS and other putative DNA sensors, all reported to activate the endoplasmic reticulum residing adaptor protein STING. STING travels from the endoplasmic reticulum to the Golgi complex for TBK1-IRF3 and NF-κB activation, triggering the production of type I IFN and inflammatory cytokines. AIM2 and IFI16 detect the viral DNA and respond by forming inflammasome by recruiting ASC and caspase-1 in the cytoplasm and nucleus. Active inflammasome leads to proteolytic cleavage of pro-IL-β and pro-IL-18 to produce mature cytokines. (AIM2, absent in melanoma 2; cGAMP, cyclic GMP-AMP; cGAS, cyclic GMP-AMP synthase; DAI, DNA-dependent activator of IRFs; DDX41, DEAD-box polypeptide 41; DHX9, DEAH-Box Helicase 9; DHX36, DEAH-Box Helicase 36; DNA-PK, DNA-dependent protein kinase; ER, endoplasmic reticulum; IFI16, interferon gamma-inducible protein 16; IFN, interferon; IRF3, Interferon regulatory factor 3; IRF7, Interferon regulatory factor 7; IL-1β, Interleukin-1β; IL-18, Interleukin-18; MAVS, Mitochondrial antiviral-signaling protein; MRE11, meiotic recombination 11 homolog A; NF-κB, Nuclear factor-κB; NEMO, NF-kappa-B essential modulator; RIG-I, Retinoic acid-inducible gene I; STING, Stimulator of interferon genes; TBK-1, TANK-binding kinase 1).

Candidate Homo sapiens genes, from OCR of the figure and alias matching: DDX41, DHX36, MRE11, DHX9, CGAS, AIM2, MAVS, TBK1, IRF3, IL16, IRF7
Candidate Mus musculus genes, from OCR of the figure and alias matching: Ddx41, Dhx36, Dhx9, Cgas, Aim2, Mavs, Tbk1, Irf3, Il16, Irf7
